Organism: Homo sapiens
Category: Metabolic

## Description
Metabolites of Clemastine are predicted with biotransformer.

## Proteins
Cytochrome P450 3A4 (CYP3A4, P08684); Cytochrome P450 1A2 (CYP1A2, P05177)

## Compounds and other labels in the diagram
Clemastine; Liver

## References
PMID 35536252, PMID 11181494, PMID 3460094, PMID 3267210, PMID 2575218, PMID 3755823, PMID 3462722

Pathway: Clemastine Predicted Metabolism Pathway (SMP0174876, PW176559)